Possible Homo sapiens genes, matched automatically to the figure's text: CAT, LRP6, LRP5, APC, TSC2, TSC1

Caption: Wnt/β-catenin signaling in ASDs. Wnt binding to FZD-LRP5/6 complex receptor at the membrane recruits the destruction complex and inhibits GSK3β activity thus stabilizing β-catenin in the cytoplasm and nucleus. Activation of the Wnt/β-catenin pathway facilitates synaptic plasticity through the activation of voltage gated ion channels that allows activation of CAMK and CREB mediated transcription. Mutations in TSC associated with ASD prevent β-catenin degradation which results in a gain of function of the Wnt pathway. In the presynaptic terminal cadherin mediated cell adhesion between synapses is weakened by phosphorylation of β-catenin and synaptic vesicle clustering is enhanced through DVL1. Clustering is also dependent on NLGN/NRXN cell adhesion complexes. Both lithium (LiCl) and VPA activate Wnt/β-catenin signaling through inhibition of GSK3β activity. Conversely, in the absence of a Wnt ligand, activated GSK3β targets β-catenin for proteosome-mediated degradation. Mutations associated with DISC1 fail to inhibit GSK3β and thus activate Wnt/β-catenin pathway. In the presynaptic side Wnt signaling buffering of synaptic vesicles is inhibited and adherens junctions mediated by cadherins are strengthened.
Paper: Synaptic Wnt/GSK3β Signaling Hub in Autism. Mario O. Caracci, et al. Neural Plast. 2016;2016:9603751. PMC4736967, F1
Pathway figure: Wnt/Beta-catenin signaling in ASDs
